Inositol phosphate metabolism in an unnamed organism
Subsystem of iRhto1108C (BioModels MODEL2408140001), a genome-scale metabolic model of an unnamed organism. It holds 25 reactions and 24 genes.
The model assigns no subsystems; reactions are grouped by the KEGG pathway of their KEGG reaction, so a group may be only a fragment of its pathway.

1. triose-phosphate isomerase (TPI_c), EC 5.3.1.1
   dihydroxyacetone phosphate ⇌ glyceraldehyde 3-phosphate  (cytoplasm)
   Genes: TPI1

2. myo-inositol hexakisphosphate 3-phosphohydrolase (INOSHP3H_v), EC 3.1.3.8
   H2O + 5 H+ + myo-inositol hexakisphosphate → 1D-myo-Inositol 1,2,4,5,6-pentakisphosphate + phosphate  (vacuole)
   Genes: DIA3

3. PI synthase (PAILS_rm), EC 2.7.8.11
   CDP-diacylglycerol + myo-inositol → CMP + H+ + 1-Phosphatidyl-1D-myo-inositol  (endoplasmic reticulum membrane)
   Genes: PIS1

4. Phospholipase C (PI-4,5-P) (PLACpail45p_c), EC 3.1.4.11
   H2O + 1-Phosphatidyl-1D-myo-inositol 4,5-bisphosphate → Diacylglycerol + H+ + 1D-myo-inositol 1,4,5-trisphosphate  (cytoplasm)
   Genes: PLC1

5. D-myo-Inositol-1,4,5-trisphosphate 5-phosphohydrolase (MI134PPH_c)
   H2O + 2 H+ + 1D-myo-inositol 1,4,5-trisphosphate ⇌ Inositol 1,4-bisphosphate + phosphate  (cytoplasm)
   Genes: INP52,INP53

6. PI-3-P phosphatase (PI3PP_en), EC 3.1.3.64
   H2O + 1-Phosphatidyl-1D-myo-inositol 3-phosphate → 1-Phosphatidyl-1D-myo-inositol + phosphate  (cell envelope)
   Genes: INP52 or INP53

7. Phosphatidylinositol 4-kinase (PAIL4K_en), EC 2.7.1.67
   ATP + 1-Phosphatidyl-1D-myo-inositol → ADP + H+ + 1-Phosphatidyl-1D-myo-inositol 4-phosphate  (cell envelope)
   Genes: LSB6 or STT4

8. PI-4-P 5-kinase (PI4P5K_en), EC 2.7.1.68
   ATP + 1-Phosphatidyl-1D-myo-inositol 4-phosphate → ADP + H+ + 1-Phosphatidyl-1D-myo-inositol 4,5-bisphosphate  (cell envelope)
   Genes: MSS4

9. PI-4,5-P phosphatase (PI45P5P_en), EC 3.1.3.36
   H2O + 1-Phosphatidyl-1D-myo-inositol 4,5-bisphosphate → 1-Phosphatidyl-1D-myo-inositol 4-phosphate + phosphate  (cell envelope)
   Genes: INP51 or INP52 or INP53 or INP53,INP52

10. PI-3-P phosphatase (PI3PP_c), EC 3.1.3.64
   H2O + 1-Phosphatidyl-1D-myo-inositol 3-phosphate → 1-Phosphatidyl-1D-myo-inositol + phosphate  (cytoplasm)
   Genes: YMR1 or INP52 or INP53

11. Phospholipase C (PI) (PLACpail_c), EC 3.1.4.3
   H2O + 1-Phosphatidyl-1D-myo-inositol → Diacylglycerol + H+ + 1D-myo-inositol 1-phosphate  (cytoplasm)
   Genes: rt3387

12. myo-inositol 1-phosphatase (MI1PP_c), EC 3.1.3.25
   H2O + 1D-myo-inositol 1-phosphate → myo-inositol + phosphate  (cytoplasm)
   Genes: INM2 or INM1

13. PI-3-P phosphatase (PI3PP_rm), EC 3.1.3.64
   H2O + 1-Phosphatidyl-1D-myo-inositol 3-phosphate → 1-Phosphatidyl-1D-myo-inositol + phosphate  (endoplasmic reticulum membrane)
   Genes: SAC1

14. PI-3-P phosphatase (PI3PP_gm), EC 3.1.3.64
   H2O + 1-Phosphatidyl-1D-myo-inositol 3-phosphate → 1-Phosphatidyl-1D-myo-inositol + phosphate  (Golgi membrane)
   Genes: SAC1

15. Phosphatidylinositol 4-kinase (PAIL4K_gm), EC 2.7.1.67
   ATP + 1-Phosphatidyl-1D-myo-inositol → ADP + H+ + 1-Phosphatidyl-1D-myo-inositol 4-phosphate  (Golgi membrane)
   Genes: FRQ1 and PIK1

16. Phosphatidylinositol 4-kinase (PAIL4K_vm), EC 2.7.1.67
   ATP [vacuolar membrane] + 1-Phosphatidyl-1D-myo-inositol [vacuolar membrane] → ADP [cell envelope] + H+ [vacuolar membrane] + 1-Phosphatidyl-1D-myo-inositol 4-phosphate [vacuolar membrane]
   Genes: LSB6

17. Phosphatidylinositol 4-kinase (PAIL4K_n), EC 2.7.1.67
   ATP + 1-Phosphatidyl-1D-myo-inositol → ADP + H+ + 1-Phosphatidyl-1D-myo-inositol 4-phosphate  (nucleus)
   Genes: PIK1

18. PI-4-P 5-kinase (PI4P5K_n), EC 2.7.1.68
   ATP + 1-Phosphatidyl-1D-myo-inositol 4-phosphate → ADP + H+ + 1-Phosphatidyl-1D-myo-inositol 4,5-bisphosphate  (nucleus)
   Genes: MSS4

19. Phospholipase C (PI-4,5-P) (PLACpail45p_n), EC 3.1.4.11
   H2O + 1-Phosphatidyl-1D-myo-inositol 4,5-bisphosphate → Diacylglycerol + H+ + 1D-myo-inositol 1,4,5-trisphosphate  (nucleus)
   Genes: PLC1

20. inositol-1,4,5-triphosphate 6-kinase (IPK4_n), EC 2.7.1.151
   ATP + 1D-myo-inositol 1,4,5-trisphosphate → ADP + H+ + 1D-myo-inositol 1,4,5,6-tetrakisphosphate  (nucleus)
   Genes: ARG82

21. inositol-1,4,5,6- tetrakisphosphate 3-kinase (IPK3_n), EC 2.7.1.151
   ATP + 4 H+ + 1D-myo-inositol 1,4,5,6-tetrakisphosphate → ADP + myo-inositol 1,3,4,5,6-pentakisphosphate  (nucleus)
   Genes: ARG82

22. inositol-1,4,5-trisphosphate 3-kinase (IPK5_n), EC 2.7.1.151
   ATP + 1D-myo-inositol 1,4,5-trisphosphate → ADP + H+ + 1D-myo-inositol 1,3,4,5-tetrakisphosphate  (nucleus)
   Genes: ARG82

23. Phosphatidylinositol 3-kinase (PAIL3K_vm), EC 2.7.1.137
   ATP [vacuolar membrane] + 1-Phosphatidyl-1D-myo-inositol [vacuolar membrane] → ADP [cell envelope] + H+ [vacuolar membrane] + 1-Phosphatidyl-1D-myo-inositol 3-phosphate [vacuolar membrane]
   Genes: VPS15 and (VPS34 or TOR1)

24. PI-3-P 5-kinase (PI3P5K_vm), EC 2.7.1.150
   ATP + 1-Phosphatidyl-1D-myo-inositol 3-phosphate → ADP + H+ + 1-Phosphatidyl-1D-myo-inositol 3,5-bisphosphate  (vacuolar membrane)
   Genes: FAB1

25. PI-4,5-P phosphatase (PI45P5P_c), EC 3.1.3.36
   H2O + 1-Phosphatidyl-1D-myo-inositol 4,5-bisphosphate → 1-Phosphatidyl-1D-myo-inositol 4-phosphate + phosphate  (cytoplasm)
   Genes: INP51 or INP52 or INP53 or INP53,INP52